Pathway: hydrogen sulfide biosynthesis
Organism: Mycolicibacterium vanbaalenii (strain DSM 7251 / JCM 13017 / BCRC 16820 / KCTC 9966 / NRRL B-24157 / PYR-1) (Mycobacterium vanbaalenii)

Class: Sulfur metabolism

Sub-pathway: sulfite from sulfate
Step 1 of 3: Sulfate adenylyltransferase subunit 2, gene cysD (Mvan_4423), UniProt A1TDE9, EC 2.7.7.4
  sulfate + ATP + H(+) = adenosine 5'-phosphosulfate + diphosphate [RHEA:18133]
  Evidence for the pathway: by sequence model
